barbadin
Homo sapiens, Comparative Toxicogenomics Database, MeSH C000707550

Effects on cell and tissue processes:
- barbadin affects the reaction [CNR1 protein results in increased neuron projection extension], in Neurons, Cell Line, Tumor (PMID 33049367)
